# Human echinococcosis
KEGG disease H01153
Category: Parasitic infectious disease

Human echinococcosis is a zoonosis caused by the larval stages of the cestode parasites Echinococcus granulosus and E. multilocularis, affecting an estimated 2-3 million people worldwide. Contamination of humans occurs by the ingestion of the parasite eggs, either after touching carnivore hosts, or after eating food contaminated by carnivore feces. E. granulosus causes benign tumors/cysts (hydatid cyst disease) that is most often curable. Disease due to E. multilocularis (alveolar hydatid disease) is less common but more difficult to treat. In echinococcosis, anaphylactic reactions might occur with fatal outcome.

Pathogens
- Echinococcus granulosus
- Echinococcus multilocularis

Drugs
- Albendazole

Classification
- Human diseases in ICD-11 classification > 01 Certain infectious or parasitic diseases > Parasitic diseases > Helminthiases > Diseases due to cestodes > 1F73  Echinococcosis
- Genome-based classification of infectious diseases > Parasitic infections (animals) > Infections caused by flat worms
- Infectious diseases by law in Japan [br08406.html]

Cross-references
- ICD-11: 1F73
- MeSH: D004443

References
- Bristow BN et al. Human echinococcosis mortality in the United States, 1990-2007. PLoS Negl Trop Dis 6:e1524 (2012) PMID:22347516 [description, env_factor]
- Vuitton DA. Echinococcosis and allergy. Clin Rev Allergy Immunol 26:93-104 (2004) PMID:15146106 [descirpion, env_factor]
- Macpherson CN et al. Application of ultrasound in diagnosis, treatment, epidemiology, public health and control of Echinococcus granulosus and E. multilocularis. Parasitology 127 Suppl:S21-35 (2003) PMID:15027603 [drug]
